superpathway of isoflavonoids (via naringenin)

Source: MetaCyc pathway diagram

Processes:
1. O2 + (2S)-naringenin + 2-oxoglutarate => succinate + H+ + H2O + apigenin + CO2
   catalysed by: flavone synthase I (inhibited by 2,4-pyridinedicarboxylate, Cu2+, Zn2+); flavone synthase I (needs or is activated by Fe2+, L-ascorbate); flavone synthase
2. O2 + (2S)-naringenin + NADPH => apigenin + 2 H2O + NADP+
   catalysed by: flavone synthase II (inhibited by Fe2+, ancymidol); apigenin synthase
3. 3 H+ + 2 NADPH + O2 + apigenin => 2 NADP+ + H2O + 2,4',5,7-tetrahydroxyisoflavanone
   catalysed by: isoflavone synthase
4. NADPH + H+ + O2 + (2S)-naringenin => 2,4',5,7-tetrahydroxyisoflavanone + NADP+ + H2O
   catalysed by: isoflavone synthase (inhibited by BAS 978, tetcyclacis, ancymidol, ketoconazole)
5. 2,4',5,7-tetrahydroxyisoflavanone => genistein + H2O + H+
   catalysed by: 2-hydroxyisoflavanone dehydratase
6. H+ + genistein + O2 + NADPH => H2O + NADP+ + 2'-hydroxygenistein
   catalysed by: isoflavone 2'-hydroxylase; isoflavone-2'-hydroxylase
7. NADPH + H+ + 2'-hydroxygenistein => dalbergioidin + NADP+
8. DMAPP + dalbergioidin => diphosphate + kievitone
9. DMAPP + 2'-hydroxygenistein => 2,3-dehydrokievitone + diphosphate
   catalysed by: DMAPP:isoflavone dimethylallyl transferase
10. NADPH + 2,3-dehydrokievitone + H+ => kievitone + NADP+
11. SAM + genistein => biochanin-A + SAH + H+
   catalysed by: flavonoid 4'-O-methyltransferase (inhibited by iodoacetamide, mercuriphenyl acetate); isoflavone-4'-O-methyltransferase [cytoplasm]
12. SAM + 2,4',5,7-tetrahydroxyisoflavanone => SAH + 2 H+ + 2,5,7-trihydroxy-4'-methoxyisoflavanone
13. 2,5,7-trihydroxy-4'-methoxyisoflavanone => biochanin-A + H2O
   catalysed by: 2,7,5-trihydroxy-4'-methoxyisoflavanone dehydratase [multifunctional]
14. NADPH + H+ + O2 + biochanin-A => NADP+ + H2O + pratensein
   catalysed by: isoflavone 3'-hydroxylase (needs or is activated by juglone, BAS 110, tetcyclacis); isoflavone 3'-hydroxylase [nuclear envelope lumen]
15. DMAPP + 2'-hydroxygenistein => diphosphate + luteone
   catalysed by: DMAPP:isoflavone dimethylallyl transferase
16. DMAPP + 2'-hydroxygenistein => diphosphate + phaseoluteone
17. DMAPP + genistein => lupiwighteone + diphosphate
18. DMAPP + genistein => diphosphate + wighteone
   catalysed by: DMAPP:isoflavone dimethylallyl transferase
19. genistein + SAM => prunetin + SAH
   catalysed by: isoflavone-7-O-methyltransferase
20. DMAPP + genistein => isowighteone + diphosphate

Identifier: PWY-3097
